Recon3D flux-consistent model: Heme synthesis
Organism: Homo sapiens
19 reactions and 10 genes.

1. 5-Aminolevulinate Mitochondrial Transport
   5-Amino-4-Oxopentanoate [cytosol] <=> 5-Amino-4-Oxopentanoate [mitochondrion]
   Evidence: PMID 10558864
   Note: NCD. Delta-aminolevulinic acid is produced in mitochondria then converted to PBG in the cytoplasm.  Could not find anything on the transporter itself.

2. Fe3+ Reduction (Ascorbate)
   L-Ascorbate + 2 Iron (Fe3+) => H+ + Dehydroascorbide + 2 Iron (Fe2+)  (extracellular space)
   Genes: CYBRD1
   Evidence: PMID 11230685, 12755454
   Note: stoichiometry unknown; inferred from EC1.16.1.7 NCD

3. Porphobilinogen Synthase, EC 4.2.1.24
   2 5-Amino-4-Oxopentanoate => 2 H2O + H+ + Porphobilinogen  (cytosol)
   Genes: ALAD or ALAD

4. Hydroxymethylbilane Synthase, EC 4.3.1.8
   H2O + 4 Porphobilinogen => 4 Ammonium + Hydroxymethylbilane  (cytosol)
   Genes: HMBS
   Evidence: PMID 2875434

5. Uroporphyrinogen-Iii Synthase, EC 4.2.1.75
   Hydroxymethylbilane => H2O + Uroporphyrinogen Iii  (cytosol)
   Genes: UROS
   Evidence: PMID 3174619

6. RE3637C, EC 6.2.1.3
   Uroporphyrinogen Iii => 6 H+ + Uroporphyrin I  (cytosol)
   Evidence: PMID 11281297

7. Uroporphyrinogen Decarboxylase (Uroporphyrinogen Iii), EC 4.1.1.37
   4 H+ + Uroporphyrinogen Iii => 4 CO2 + Coproporphyrinogen Iii  (cytosol)
   Genes: UROD
   Evidence: PMID 3015909
   Note: Acts on a number of porphyrinogens, r0606

8. RE3052C, EC 1.1.1.184
   Coproporphyrinogen Iii => 6 H+ + Coproporphyrin Iii  (cytosol)
   Evidence: PMID 11281297

9. Coproporphyrinogen Oxidase (O2 Required), EC 1.3.3.3
   Oxygen + 2 H+ + Coproporphyrinogen Iii => 2 H2O + 2 CO2 + Protoporphyrinogen Ix  (cytosol)
   Genes: CPOX
   Evidence: PMID 8407975

10. Protoporphyrinogen Ix Mitochondrial Transport
   Protoporphyrinogen Ix [cytosol] <=> Protoporphyrinogen Ix [mitochondrion]
   Evidence: PMID 14623258
   Note: NCD. Benzodiazepine receptor PBR see also 17168567

11. Protoporphyrinogen Oxidase, Mitochondrial, EC 1.3.3.4
   3 Oxygen + 2 Protoporphyrinogen Ix => 6 H2O + 2 Protoporphyrin  (mitochondrion)
   Genes: PPOX
   Evidence: PMID 8771201

12. Ferrochelatase, Mitochondrial, EC 4.99.1.1
   Iron (Fe2+) + Protoporphyrin => 2 H+ + Protoheme  (mitochondrion)
   Genes: FECH or FECH
   Evidence: PMID 7983009

13. Protoporphyrinogen Oxidase (Aerobic)
   1.5 Oxygen + Protoporphyrinogen Ix => 3 H2O + Protoporphyrin  (cytosol)
   Evidence: PMID 21749716
   Note: taken from RBC model

14. Ferrochelatase, Cytosol
   Iron (Fe2+) + Protoporphyrin => 2 H+ + Protoheme  (cytosol)
   Evidence: PMID 21749716
   Note: taken from RBC model

15. Protoporphyrinogen Oxidase, EC 1.3.3.4
   3 Oxygen + Protoporphyrinogen Ix => 3 Hydrogen Peroxide + Protoporphyrin  (cytosol)
   Genes: PPOX

16. HMR 4771
   H2O + Uroporphyrinogeni <=> Hydroxymethylbilane  (cytosol)

17. Bilirubin:NAD+ Oxidoreductase, EC 1.3.1.24
   H+ + NADH + Biliverdin => NAD+ + Bilirubin  (cytosol)
   Genes: BLVRB or BLVRA

18. Uroporphyrinogen Decarboxylase, EC 4.1.1.37
   4 H+ + Uroporphyrinogeni => 4 CO2 + Coproporphyrinogen I  (cytosol)
   Genes: UROD
   Evidence: PMID 17360334

19. RE3051, EC 1.1.1.184
   Coproporphyrinogen I <=> 6 H+ + Coproporphyrin I  (cytosol)
   Evidence: PMID 11281297